L-ectoine(out) + ATP + H2O = L-ectoine(in) + ADP + phosphate + H(+)
Rhea reaction RHEA:32787

Participants:
- L-ectoine [ectoine zwitterion] (outside): CHEBI:58515; formula C6H10N2O2, charge 0; SMILES CC1=[NH+][C@H](C(=O)[O-])CCN1
- ATP [ATP(4−)]: CHEBI:30616; formula C10H12N5O13P3, charge -4; SMILES Nc1ncnc2c1ncn2[C@@H]1O[C@H](COP(=O)([O-])OP(=O)([O-])OP(=O)([O-])[O-])[C@@H](O)[C@H]1O
- H2O [water]: CHEBI:15377; formula H2O, charge 0; SMILES O
- L-ectoine [ectoine zwitterion] (inside): CHEBI:58515; formula C6H10N2O2, charge 0; SMILES CC1=[NH+][C@H](C(=O)[O-])CCN1
- ADP [ADP(3−)]: CHEBI:456216; formula C10H12N5O10P2, charge -3; SMILES Nc1ncnc2c1ncn2[C@@H]1O[C@H](COP(=O)([O-])OP(=O)([O-])[O-])[C@@H](O)[C@H]1O
- phosphate [hydrogenphosphate]: CHEBI:43474; formula HO4P, charge -2; SMILES O=P([O-])([O-])O
- H(+) [hydron]: CHEBI:15378; formula H, charge 1; SMILES [H+]
Reaction SMILES (left to right): CC1=[NH+][C@H](C(=O)[O-])CCN1.NC1=NC=NC2=C1N=CN2[C@@H]1O[C@H](COP(=O)([O-])OP(=O)([O-])OP(=O)([O-])[O-])[C@@H](O)[C@H]1O.[H]O[H]>>CC1=[NH+][C@H](C(=O)[O-])CCN1.NC1=NC=NC2=C1N=CN2[C@@H]1O[C@H](COP(=O)([O-])OP(=O)([O-])[O-])[C@@H](O)[C@H]1O.O=P([O-])([O-])O.[H+]
Status: approved, transport across a membrane, chemically balanced.
Gene Ontology function: GO:0033286 ATPase-coupled ectoine transmembrane transporter activity
